Organism: Homo sapiens
Source: CORUM
Cell line: HEK293 cells
Purification: two hybrid; coimmunoprecipitation
Reference: PMID 21076410

Subunits (3):
- NEK2 (NIMA related kinase 2): Serine/threonine-protein kinase Nek2
- SAV1 (salvador family WW domain containing protein 1): Protein salvador homolog 1
- STK3 (serine/threonine kinase 3): Serine/threonine-protein kinase 3

Complex: NEK2-SAV1-STK3 complex
Synonyms: NEK2A-SAV1-MST2 complex
Functions: centrosome cycle; hippo signaling; spindle assembly; centrosome separation
